A KEGG ortholog group

Functional classification
  KEGG Orthology (KO) > Not Included in Pathway or Brite > Unclassified: signaling and cellular processes > Transport

This ortholog is ATP:ADP antiporter, AAA family.
KEGG ortholog K03301
Symbol: TC.AAA

Genes in model organisms
  Arabidopsis thaliana (thale cress): ATNTT2, NTT1, AT5G05310
  Oryza sativa japonica (Japanese rice): 4325928, 4328685, 4349590, 4351303

Cross-references
  COG: COG3202
  TC: 2.A.12

References
  Tsaousis AD et al. A novel route for ATP acquisition by the remnant mitochondria of Encephalitozoon cuniculi. Nature 453:553-6 (2008) doi:10.1038/nature06903
